RAS-ERK signaling pathway
Interaction between Wnt/β-catenin and RAS-ERK pathways and an anti-cancer strategy via degradations of β-catenin and RAS by targeting the Wnt/β-catenin pathway. Woo-Jeong Jeong, et al. NPJ Precis Oncol. 2018;2:5. PMC5871897, Fig. 2

The RAS-ERK signaling pathway. Binding of EGF (epidermal growth factor) activates EGFR, providing the docking sites for several SH2 (src homology 2) domain-containing adaptor proteins such as Grb2 (growth factor receptor-bound protein 2), Shc (src homology 2 domain-containing), PLCγ (phospholipase C γ), and p110 subunit of the PI3 kinase (phosphatidylinositol-4,5-bisphosphate 3-kinase). As the major route involving the EGFR activation by EGF binding, Grb2-SOS (son of sevenless) complex is recruited to the receptor through SH2 domain, allowing SOS to activate RAS by exchanging GDP (guanosine diphosphate) to GTP (guanosine triphosphate). GTP-bound RAS activates the RAF (rapidly accelerated fibrosarcom)-MEK (MAPK/ERK kinase)-ERK (extracellular signal-regulated kinase) kinase cascade by series of phosphorylations. Phosphorlyated ERK translocates to nucleus and activates trasncription factors, such as ATF (activating transcription factor), leading to expression of the target genes

Text mining of the figure suggests these Homo sapiens genes: EGF, EGFR, GRB2
